MNXR169876: reaction in the MetaNetX namespace

Reaction: reduced [NADPH--hemoprotein reductase] + (5Z,8Z,11Z,14Z)-eicosatetraenoate + O2 = oxidized [NADPH--hemoprotein reductase] + (15R)-hydroxy-(5Z,8Z,11Z,13E)-eicosatetraenoate + H2O
Not balanced or not checked.
Compounds:
- reduced [NADPH--hemoprotein reductase] (MNXM1090405; rheaG:11964)
- (5Z,8Z,11Z,14Z)-eicosatetraenoate (MNXM1107770; chebi:32395), C20H31O2, charge -1, SMILES CCCCC/C=C\C/C=C\C/C=C\C/C=C\CCCC(=O)[O-]
- O2 (MNXM735438; chebi:15379), O2, charge 0, SMILES O=O
- oxidized [NADPH--hemoprotein reductase] (MNXM1090406; rheaG:11965)
- (15R)-hydroxy-(5Z,8Z,11Z,13E)-eicosatetraenoate (MNXM734295; chebi:78837), C20H31O3, charge -1, SMILES CCCCC[C@@H](O)/C=C/C=C\C/C=C\C/C=C\CCCC(=O)[O-]
- H2O (WATER; mnx:WATER), H2O, charge 0, SMILES [H]O[H]

The same reaction in each source database:
- Rhea 52496: (5Z,8Z,11Z,14Z)-eicosatetraenoate + reduced [NADPH--hemoprotein reductase] + O2 = (15R)-hydroxy-(5Z,8Z,11Z,13E)-eicosatetraenoate + oxidized [NADPH--hemoprotein reductase] + H2O + H(+)
